CHTOP (chromatin target of PRMT1)
Homo sapiens, CollecTRI2

Regulator class: candidate transcription cofactor
Content: signed links from curated resources and from text mining of abstracts (ExTRI2); counts in brackets are statements of an increase or a decrease

Activated targets (2):
- DDX39B (DExD-box helicase 39B): ExTRI2; PMID 23299939
- TFF1 (trefoil factor 1): ExTRI2; PMID 19858291

Repressed targets (1):
- HBG1 (hemoglobin subunit gamma 1): ExTRI2 (0 up, 2 down); PMID 20688955, 29683372

Targets with no sign in the literature, given a positive sign by the database's default rules (5):
- AKT3 (AKT serine/threonine kinase 3): ExTRI2; PMID 25284789
- BRAF (B-Raf proto-oncogene, serine/threonine kinase): ExTRI2; PMID 25284789
- CCND2 (cyclin D2): ExTRI2; PMID 25284789
- CDK6 (cyclin dependent kinase 6): ExTRI2; PMID 25284789
- EGFR (epidermal growth factor receptor): ExTRI2; PMID 25284789
